MNXR112740: R09309

Reaction: NADP(+) + (R)-Chiral alcohol = NADPH + Octaketide bicyclic intermediate
Not balanced or not checked.
Compounds:
- NADP(+) (MNXM5; chebi:58349), C21H25N7O17P3, charge -3, SMILES NC(=O)C1=CC=C[N+]([C@@H]2O[C@H](COP(=O)([O-])OP(=O)([O-])OC[C@H]3O[C@@H](N4C=NC5=C4N=CN=C5N)[C@H](OP(=O)([O-])[O-])[C@@H]3O)[C@@H](O)[C@H]2O)=C1
- (R)-Chiral alcohol (MNXM9498; chebi:81701), C16H15O5S*, charge 0, SMILES [*]SC(=O)C[C@H](O)CC1=C(C(C)=O)C(=O)C2=C(O)C=CC=C2C1
- NADPH (MNXM738702; chebi:57783), C21H26N7O17P3, charge -4, SMILES NC(=O)C1=CN([C@@H]2O[C@H](COP(=O)([O-])OP(=O)([O-])OC[C@H]3O[C@@H](N4C=NC5=C4N=CN=C5N)[C@H](OP(=O)([O-])[O-])[C@@H]3O)[C@@H](O)[C@H]2O)C=CC1
- Octaketide bicyclic intermediate (MNXM91671; chebi:81699), C16H13O5*, charge 0, SMILES [*]C(=O)CC(=O)CC1=C(C(C)=O)C(=O)C2=C(O)C=CC=C2C1
EC numbers: 1.1.1.-

The same reaction in each source database:
- KEGG R09309: Octaketide bicyclic intermediate + NADPH + H+ <=> (R)-Chiral alcohol + NADP+
- ModelSEED rxn16158 (R09309): NADPH + H+ + Octaketide bicyclic intermediate = NADP + (R)-Chiral alcohol
